# DUSP13A
Organism: Homo sapiens
Identifier: Q6B8I1
Protein name: Dual specificity protein phosphatase 13A

Regulation collected from pathway and interaction resources:
ACVR1 (Activin receptor type-1) acts on DUSP13A [HPRD, PhosphoPoint; PMID 15761153]
TGFBR1 (TGF-beta receptor type-1) acts on DUSP13A [HPRD, PhosphoPoint; PMID 15761153]
E2F4 (Transcription factor E2F4) regulates transcription of DUSP13A [HTRIdb; PMID 17531812]
Binding partners, no direction known: CCDC85B [HPRD, SPIKE; PMID 16189514]

Intercellular roles and location: intracellular